IMMT (Homo sapiens): relations recorded in PhosphoSitePlus

IMMT has its phosphorylation controlled by PRKACA [PMID 27153535].